methylene bromide
Rattus norvegicus, Comparative Toxicogenomics Database, MeSH C027947

Interactions in context:
- GSTT1 protein affects the metabolism of and results in increased activity of methylene bromide (PMID 11511186)
- GSTT1 protein affects the metabolism of methylene bromide (PMID 14727918)
